Relations of Homo sapiens 1D-myo-inositol 3-phosphate(2-) in Recon X, through Pathway Commons
Pathway Commons derived these pairs by rule from the database's reactions. Any PMIDs belong to those reactions, and may not test the pair.

1D-myo-inositol 3-phosphate(2-) is produced from 1D-myo-inositol 3,4-bisphosphate [PMID 2906139, 7608176, 9295334].
1D-myo-inositol 3-phosphate(2-) is used to produce myo-inositol [PMID 1377913, 2906139, 9322233].